Organism: Homo sapiens

Regulation collected from pathway and interaction resources:
E2F4 (Transcription factor E2F4) regulates transcription of [this gene product] [HTRIdb; PMID 17531812]

Intercellular roles and location: intracellular

Target: ZFHX2
Identifier: Q9C0A1
Protein name: Zinc finger homeobox protein 2